# C-type lectin domain family 6 member A
KEGG ortholog K17514
Symbol: CLEC6A, DECTIN2

Pathways:
C-type lectin receptor signaling pathway (map04625)

Functional classification:
KEGG Orthology (KO) > Brite Hierarchies > Protein families: signaling and cellular processes > Pattern recognition receptors
KEGG Orthology (KO) > Brite Hierarchies > Protein families: signaling and cellular processes > Lectins
Pattern recognition receptors > Membrane-bound pattern recognition receptors > C-type lectin receptors
Lectins > C-Type lectins > Asialoglycoprotein and DC receptors

Genes in model organisms:
Homo sapiens (human): CLEC6A
Mus musculus (house mouse): Clec4b2, Clec4n, Clec4b1
Rattus norvegicus (rat): Clec4b2

References:
Kanazawa N et al. Signaling and immune regulatory role of the dendritic cell immunoreceptor (DCIR) family lectins: DCIR, DCAR, dectin-2 and BDCA-2. Immunobiology 209:179-90 (2004) doi:10.1016/j.imbio.2004.03.004
Gavino AC et al. Identification and expression profiling of a human C-type lectin, structurally homologous to mouse dectin-2. Exp Dermatol 14:281-8 (2005) doi:10.1111/j.0906-6705.2005.00312.x
